Polypeptide chain elongation in Pseudoalteromonas translucida (strain TAC 125)

Class: Protein biosynthesis

Member: Elongation factor P, gene efp (PSHAa0474), UniProt Q3IFP5
  Location: Cytoplasm
  Function: Involved in peptide bond synthesis. Alleviates ribosome stalling that occurs when 3 or more consecutive Pro residues or the sequence PPG is present in a protein, possibly by augmenting the peptidyl transferase activity of the ribosome. Modification of Lys-34 is required for alleviation.
  Evidence for the pathway: by sequence model
Member: Elongation factor protein EfpL, gene efpL (PSHAa0969), UniProt Q3IEF7
  Location: Cytoplasm
  Function: Involved in peptide bond synthesis. Alleviates ribosome stalling at di-proline-containing sequences; in rare cases stalled nascent peptides lacking di-Pro can also be rescued.
  Evidence for the pathway: by sequence model
